Analysis of the cell cycle pathway
Identifying transcription factors and microRNAs as key regulators of pathways using Bayesian inference on known pathway structures. Damian Roqueiro, et al. Proteome Sci. 2012;10(Suppl 1):S15-S15. PMC3380732, Figure 7

Analysis of the cell cycle pathway. Selected nodes from the merged cell cycle pathway. The original nodes in the pathway are in green. The TFs (squares) and microRNAs (triangles) that target them are also included. The differentially expressed gene CCND1 is marked in red and the TF TFE3 (putative regulator) is in light blue According to the pathway definition in KEGG, SMAD3 promotes the expression of CDKN2B and CDKN2B inhibits CCND1 and CDK4. According to our analysis, CCND1 was over-expressed in ER+ samples.

Possible Homo sapiens genes, matched automatically to the figure's text: TFE3, LMO2, SMAD3, SREBF2, ELK4, PAX4, NFIC, CDKN2B, SREBF1, PPARA, STAT6, CDK4, NFIB
